DeoR regulon
Yersinia pestis KIM, RegPrecise 3

Biological process: Deoxyribonucleoside utilization
Regulator family: DeoR
Regulator locus tag: y2861
Regulog: DeoR - Enterobacteriales
Regulator type: Transcription factor
Regulation mode: repressor
Size: 1 genes in 1 operons
Method: comparative genomics reconstruction; positions are relative to the first gene's start codon

Regulated operons:
Operon deoC2
  Sites: TGTAATTTAAATAACA at -105 (score 4.3); TGTTATGATTATCACA at -44 (score 5.3)
  deoC2 (y2860): deoxyribose-phosphate aldolase
